MNXR118901: UDP-2-acetamido-2,6-beta-L-arabino-hexul-4-ose reductase

Reaction: UDP-2-acetamido-2,6-dideoxy-beta-L-lyxo-hex-4-ulose (MNXM1100712) = UDP-2-acetamido-2,6-dideoxy-beta-L-arabino-hex-4-ulose (MNXM1784)
Mass and charge balanced.
Compounds:
- UDP-2-acetamido-2,6-dideoxy-beta-L-lyxo-hex-4-ulose (MNXM1100712; chebi:62377), C17H23N3O16P2, charge -2, SMILES CC(=O)N[C@H]1[C@@H](OP(=O)([O-])OP(=O)([O-])OC[C@H]2O[C@@H](N3C=CC(=O)NC3=O)[C@H](O)[C@@H]2O)O[C@@H](C)C(=O)[C@H]1O
- UDP-2-acetamido-2,6-dideoxy-beta-L-arabino-hex-4-ulose (MNXM1784; chebi:60101), C17H23N3O16P2, charge -2, SMILES CC(=O)N[C@H]1[C@@H](OP(=O)([O-])OP(=O)([O-])OC[C@H]2O[C@@H](N3C=CC(=O)NC3=O)[C@H](O)[C@@H]2O)O[C@@H](C)C(=O)[C@@H]1O
EC numbers: 1.1.1.-; 1.1.1.367 (UDP-2-acetamido-2,6-beta-L-arabino-hexul-4-ose reductase)

The same reaction in each source database:
- KEGG R12553: UDP-2-acetamido-2,6-dideoxy-beta-L-arabino-hexos-4-ulose <=> UDP-2-acetamido-2,6-dideoxy-beta-L-lyxo-4-hexulose
- MetaCyc RXN-14759: UDP-2-acetamido-2,6-dideoxy-beta-L-arabino-hex-4-ulose => UDP-2-acetamido-2,6-dideoxy-beta-L-lyxo-4-hexulose
- Rhea 30831: UDP-2-acetamido-2,6-dideoxy-beta-L-arabino-hex-4-ulose = UDP-2-acetamido-2,6-dideoxy-beta-L-lyxo-hex-4-ulose
- ModelSEED rxn47492: UDP-2-acetamido-2,6-dideoxy-beta-L-arabino-hexos-4-ulose = UDP-2-acetamido-2,6-dideoxy-beta-L-lyxo-4-hexulose
